Caption: Proposed model of the complex interplay between hormones and cellular growth regulators during root growth. In each zone of the root, hormones induce specific regulatory processes that influence cell cycle progression or cell expansion (see main text for details). Bar 50 µm.
Paper: Spatial Regulation of Root Growth: Placing the Plant TOR Pathway in a Developmental Perspective. Adam Barrada, et al. Int J Mol Sci. 2015 Aug;16(8):19671-19697. PMC4581319, F3
Pathway figure: Proposed model of the complex interplay between hormones and cellular growth regulators during root growth
